Regulator: UHRF2 (ubiquitin like with PHD and ring finger domains 2)
Species: Homo sapiens
Database: CollecTRI2
Regulator class: candidate transcription cofactor
Content: signed links from curated resources and from text mining of abstracts (ExTRI2); counts in brackets are statements of an increase or a decrease

Activated targets (8):
- ATR (ATR checkpoint kinase): ExTRI2 (3 up, 0 down); PMID 33848395
- CDH1 (cadherin 1): ExTRI2 (2 up, 0 down); PMID 29909415, 29270024, 27114453
- ERBB3 (erb-b2 receptor tyrosine kinase 3): ExTRI2 (2 up, 0 down); PMID 34400880
- KAT5 (lysine acetyltransferase 5): ExTRI2; PMID 27743347
- PARP1 (poly(ADP-ribose) polymerase 1): ExTRI2; PMID 37356603
- RAF1 (Raf-1 proto-oncogene, serine/threonine kinase): ExTRI2; PMID 34400880
- SOS1 (SOS Ras/Rac guanine nucleotide exchange factor 1): ExTRI2 (2 up, 0 down); PMID 34400880
- TET2 (tet methylcytosine dioxygenase 2): ExTRI2; PMID 34826027

Repressed targets (4):
- TMED7 (transmembrane p24 trafficking protein 7): ExTRI2; PMID 21666724
- CDKN2A (cyclin dependent kinase inhibitor 2A): ExTRI2; PMID 21666724
- CDKN1A (cyclin dependent kinase inhibitor 1A): ExTRI2 (0 up, 4 down); PMID 29923055, 21666724
- CDKN1B (cyclin dependent kinase inhibitor 1B): ExTRI2; PMID 21666724

Targets with no sign in the literature, given a positive sign by the database's default rules (1):
- ZBTB35 (zinc finger and BTB domain containing 35): ExTRI2; PMID 23404503
